RHEA:45980: 3-oxochol-4-en-22-oyl-CoA + NADH + O2 + H(+) = 9alpha-hydroxy-3-oxochol-4-en-22-oyl-CoA + NAD(+) + H2O

Participants:
- 3-oxochol-4-en-22-oyl-CoA [3-oxo-23,24-bisnorchol-4-en-22-oyl-CoA(4−)]: CHEBI:83792; formula C43H62N7O18P3S, charge -4; SMILES C[C@H](C(=O)SCCNC(=O)CCNC(=O)[C@H](O)C(C)(C)COP(=O)([O-])OP(=O)([O-])OC[C@H]1O[C@@H](n2cnc3c(N)ncnc32)[C@H](O)[C@@H]1OP(=O)([O-])[O-])[C@H]1CC[C@H]2[C@@H]3CCC4=CC(=O)CC[C@]4(C)[C@H]3CC[C@]12C
- NADH [NADH(2−)]: CHEBI:57945; formula C21H27N7O14P2, charge -2; SMILES NC(=O)C1=CN([C@@H]2O[C@H](COP(=O)([O-])OP(=O)([O-])OC[C@H]3O[C@@H](n4cnc5c(N)ncnc54)[C@H](O)[C@@H]3O)[C@@H](O)[C@H]2O)C=CC1
- O2 [dioxygen]: CHEBI:15379; formula O2, charge 0; SMILES O=O
- H(+) [hydron]: CHEBI:15378; formula H, charge 1; SMILES [H+]
- 9alpha-hydroxy-3-oxochol-4-en-22-oyl-CoA [9α-hydroxy-3-oxo-23,24-bisnorchol-4-en-22-oyl-CoA(4−)]: CHEBI:85548; formula C43H62N7O19P3S, charge -4; SMILES C[C@H](C(=O)SCCNC(=O)CCNC(=O)[C@H](O)C(C)(C)COP(=O)([O-])OP(=O)([O-])OC[C@H]1O[C@@H](n2cnc3c(N)ncnc32)[C@H](O)[C@@H]1OP(=O)([O-])[O-])[C@H]1CC[C@H]2[C@@H]3CCC4=CC(=O)CC[C@]4(C)[C@@]3(O)CC[C@]12C
- NAD(+) [NAD(1−)]: CHEBI:57540; formula C21H26N7O14P2, charge -1; SMILES NC(=O)c1ccc[n+]([C@@H]2O[C@H](COP(=O)([O-])OP(=O)([O-])OC[C@H]3O[C@@H](n4cnc5c(N)ncnc54)[C@H](O)[C@@H]3O)[C@@H](O)[C@H]2O)c1
- H2O [water]: CHEBI:15377; formula H2O, charge 0; SMILES O
Reaction SMILES (left to right): [H][C@@]12CCC3=CC(=O)CC[C@]3(C)[C@@]1([H])CC[C@@]1(C)[C@@]2([H])CC[C@]1([H])[C@]([H])(C)C(=O)SCCNC(=O)CCNC(=O)[C@H](O)C(C)(C)COP(=O)([O-])OP(=O)([O-])OC[C@H]1O[C@@H](N2C=NC3=C2N=CN=C3N)[C@H](O)[C@@H]1OP(=O)([O-])[O-].NC(=O)C1=CN([C@@H]2O[C@H](COP(=O)([O-])OP(=O)([O-])OC[C@H]3O[C@@H](N4C=NC5=C4N=CN=C5N)[C@H](O)[C@@H]3O)[C@@H](O)[C@H]2O)C=CC1.O=O.[H+]>>[H][C@@]12CC[C@]([H])([C@]([H])(C)C(=O)SCCNC(=O)CCNC(=O)[C@H](O)C(C)(C)COP(=O)([O-])OP(=O)([O-])OC[C@H]3O[C@@H](N4C=NC5=C4N=CN=C5N)[C@H](O)[C@@H]3OP(=O)([O-])[O-])[C@@]1(C)CC[C@@]1(O)[C@@]2([H])CCC2=CC(=O)CC[C@@]21C.NC(=O)C1=CC=C[N+]([C@@H]2O[C@H](COP(=O)([O-])OP(=O)([O-])OC[C@H]3O[C@@H](N4C=NC5=C4N=CN=C5N)[C@H](O)[C@@H]3O)[C@@H](O)[C@H]2O)=C1.[H]O[H]
Status: approved, chemically balanced.

Enzymes curated in Swiss-Prot (1 proteins, 1 organisms):
- Mycobacterium tuberculosis (strain ATCC 25618 / H37Rv): kshA, 3-ketosteroid-9-alpha-monooxygenase, oxygenase component (P71875; physiological direction left-to-right; experimental; PMID:21987574)

Literature: PMID:21987574
